Pathway figure: Signaling Pathways for Permitting Cross Talk between WNT and GnRHThe shaded pathway represents the skeletal features of the canonical Wnt/Beta-catenin signal transduction pathway
Paper: Welcoming β-Catenin to the Gonadotropin-Releasing Hormone Transcriptional Network in Gonadotropes. Travis B. Salisbury, et al. Mol Endocrinol.  June 1, 2008;22(6):1295-1303. PMC5419541, Fig. 3
Candidate Homo sapiens genes, from OCR of the figure and alias matching: SRC, CDC42, APC, GSK3B, CTNNB1, JUN

Caption: Potential Signaling Pathways for Permitting Cross Talk between WNT and GnRHThe shaded pathway represents the skeletal features of the canonical Wnt/β-catenin signal transduction pathway. Essential elements of known GnRH signaling cascades are depicted to the right of the shaded area. Solid arrows depict pathways where direct links have been established between known downstream components. Dotted arrows depict pathways where details that link upstream with downstream components remain incompletely characterized. We use the Jun promoter-regulatory region to illustrate how GnRH signals through JNK and potentially through β-catenin to regulate activity of a TCF-dependent promoter. APC, Adenomatous polyposis coli; Dvl, disheveled; FZ, frizzled; LRP, low-density lipoprotein receptor-related protein.
